Pentose Phosphate Pathway in Escherichia coli O127:H6 str. E2348/69
Subsystem of iE2348C_1286, a genome-scale metabolic model of Escherichia coli O127:H6 str. E2348/69. It holds 12 reactions and 13 genes.

1. Glucose 6-phosphate dehydrogenase (G6PDH2r), EC 1.1.1.363, 1.1.1.49
   D-Glucose 6-phosphate + NADP+ <=> 6-phospho-D-glucono-1,5-lactone + H+ + NADPH  (cytosol)
   Genes: E2348C_RS10570

2. 6-phosphogluconolactonase (PGL), EC 3.1.1.31
   6-phospho-D-glucono-1,5-lactone + H2O => 6-Phospho-D-gluconate + H+  (cytosol)
   Genes: E2348C_RS03460

3. 6-phosphogluconate dehydratase (EDD), EC 4.2.1.12
   6-Phospho-D-gluconate => 2-Dehydro-3-deoxy-D-gluconate 6-phosphate + H2O  (cytosol)
   Genes: E2348C_RS10565

4. 2-dehydro-3-deoxy-phosphogluconate aldolase (EDA), EC 4.1.2.14, 4.1.2.55
   2-Dehydro-3-deoxy-D-gluconate 6-phosphate => Glyceraldehyde 3-phosphate + Pyruvate  (cytosol)
   Genes: E2348C_RS10560

5. Transaldolase (TALA), EC 2.2.1.2
   Glyceraldehyde 3-phosphate + Sedoheptulose 7-phosphate <=> D-Erythrose 4-phosphate + D-Fructose 6-phosphate  (cytosol)
   Genes: E2348C_RS14455 or E2348C_RS00045

6. Sedoheptulose 1,7-bisphosphate D-glyceraldehyde-3-phosphate-lyase (FBA3), EC 4.1.2.13
   Sedoheptulose 1,7-bisphosphate <=> Dihydroxyacetone phosphate + D-Erythrose 4-phosphate  (cytosol)
   Genes: E2348C_RS17015

7. Transketolase (TKT2), EC 2.2.1.1
   D-Erythrose 4-phosphate + D-Xylulose 5-phosphate <=> D-Fructose 6-phosphate + Glyceraldehyde 3-phosphate  (cytosol)
   Genes: E2348C_RS14460

8. Transketolase (TKT1), EC 2.2.1.1
   Alpha-D-Ribose 5-phosphate + D-Xylulose 5-phosphate <=> Glyceraldehyde 3-phosphate + Sedoheptulose 7-phosphate  (cytosol)
   Genes: E2348C_RS14460

9. Phosphofructokinase (s7p) (PFK_3), EC 2.7.1.11
   ATP + Sedoheptulose 7-phosphate => ADP + H+ + Sedoheptulose 1,7-bisphosphate  (cytosol)
   Genes: E2348C_RS22675

10. Phosphogluconate dehydrogenase (GND), EC 1.1.1.44, 1.1.1.351
   6-Phospho-D-gluconate + NADP+ => CO2 + NADPH + D-Ribulose 5-phosphate  (cytosol)
   Genes: E2348C_RS11630

11. Ribulose 5-phosphate 3-epimerase (RPE), EC 5.1.3.1
   D-Ribulose 5-phosphate <=> D-Xylulose 5-phosphate  (cytosol)
   Genes: E2348C_RS19485

12. Ribose-5-phosphate isomerase (RPI), EC 5.3.1.6
   Alpha-D-Ribose 5-phosphate <=> D-Ribulose 5-phosphate  (cytosol)
   Genes: E2348C_RS16975 or E2348C_RS23780

Genes: E2348C_RS10560, E2348C_RS10565, E2348C_RS17015, E2348C_RS11630, E2348C_RS10570, E2348C_RS22675, E2348C_RS03460, E2348C_RS19485, E2348C_RS16975, E2348C_RS23780, E2348C_RS14455, E2348C_RS00045, E2348C_RS14460